Organism: Acidovorax ebreus (strain TPSY) (Diaphorobacter sp. (strain TPSY))

Sub-pathway: L-valine from pyruvate
Step 2 of 4: Ketol-acid reductoisomerase (NADP(+)), gene ilvC (Dtpsy_1951), UniProt B9MA35, EC 1.1.1.86
  (2R)-2,3-dihydroxy-3-methylbutanoate + NADP(+) = (2S)-2-acetolactate + NADPH + H(+) [RHEA:22068]
  (2R,3R)-2,3-dihydroxy-3-methylpentanoate + NADP(+) = (S)-2-ethyl-2-hydroxy-3-oxobutanoate + NADPH + H(+) [RHEA:13493]
  Cofactors: Mg(2+)
  Function: Involved in the biosynthesis of branched-chain amino acids (BCAA). Catalyzes an alkyl-migration followed by a ketol-acid reduction of (S)-2-acetolactate (S2AL) to yield (R)-2,3-dihydroxy-isovalerate. In the isomerase reaction, S2AL is rearranged via a Mg-dependent methyl migration to produce 3-hydroxy-3-methyl-2-ketobutyrate (HMKB). In the reductase reaction, this 2-ketoacid undergoes a metal-dependent reduction by NADPH to yield (R)-2,3-dihydroxy-isovalerate.
  Evidence for the pathway: by sequence model

Pathway: L-valine biosynthesis (amino-acid biosynthesis) in Acidovorax ebreus (strain TPSY) (Diaphorobacter sp. (strain TPSY)).
